SAH1 (SGD:S000000845)
Organism: Saccharomyces cerevisiae S288C
Type: Gene Ontology causal activity model

Annotated activities:
- SAH1 has adenosylhomocysteinase activity [PMID 18591246]
- SAH1 acts in triglyceride metabolic process [PMID 18591246]
- SAH1 acts in L-methionine cycle [PMID 18591246]
- SAH1 acts in phosphatidylcholine biosynthetic process [PMID 18591246]
Other statements:
- SAH1 (located in cytoplasm) [PMID 14562095]